Compound: 2-Butoxyethanol
KEGG compound C19355

[Properties]
* Formula: C6H14O2
* Exact mass: 118.0994
* Mol weight: 118.17

[Cross-references]
* CAS: 111-76-2
* PubChem: 124490027
